Organism: Shewanella sp. (strain MR-4)

Sub-pathway: glycine from L-threonine
Step 1 of 2: L-threonine 3-dehydrogenase, gene tdh (Shewmr4_3901), UniProt Q0HDA3, EC 1.1.1.103
  L-threonine + NAD(+) = (2S)-2-amino-3-oxobutanoate + NADH + H(+) [RHEA:13161]
  Cofactors: Zn(2+)
  Location: Cytoplasm
  Evidence for the pathway: by sequence model

Pathway: L-threonine degradation via oxydo-reductase pathway (amino-acid degradation) in Shewanella sp. (strain MR-4).
